MNXR158965: Oxidation of S-3-hydroxy ibuprofen to S-carboxy ibuprofen

Reaction: 3-hydroxy S-ibuprofen + O2 = carboxyibuprofen + H2O
Not balanced or not checked.

The same reaction in each source database:
- BiGG IBUP_SCYPCARhep (Oxidation of S-3-hydroxy ibuprofen to S-carboxy ibuprofen): H+ + H2O H2O + S-carboxy ibuprofen = O2 O2 + 3-hydroxy S-ibuprofen
